MNXR157251: Fatty acid CoA ligase petroselenic acid transport via vectoral Co A coupling

Reaction: PMF (MNXM01) [side 1] + Petroselaidic acid (MNXM1094072) [side 1] + ATP (MNXM3) [side 2] + CoA (MNXM727276) [side 2] = PMF (MNXM01) [side 2] + Petroselenic coenzyme A (MNXM1094074) [side 2] + diphosphate (MNXM11) [side 2] + AMP (MNXM728294) [side 2]
Not balanced or not checked. Transport between compartments.

The same reaction in each source database:
- BiGG FACOAL181d6t2pp (Fatty acid CoA ligase petroselenic acid transport via vectoral Co A coupling): AMP C10H12N5O7P [cytosol] + H+ [cytosol] + Diphosphate [cytosol] + Petroselenic coenzyme A [cytosol] = ATP C10H12N5O13P3 [cytosol] + Coenzyme A [cytosol] + H+ [periplasm] + Petroselaidic acid [periplasm]
